Measured equilibrium constants and enthalpies of enzyme-catalysed reactions
D-mannose(aq) = D-fructose(aq)
  Takasaki Y.; Agric. Biol. Chem.; 31 435 (1967). Method: chemical analysis and polarimetry. Buffer: phosphate (0.05 mol dm-3).
  - K' 3, T 284.15 K, pH 7, rating B
  - K' 3, T 298.15 K, pH 7, rating B
  - K' 3, T 313.15 K, pH 7, rating B
  - K' 2.9, T 308.15 K, pH 7, rating B
  - K' 3.1, T 274.15 K, pH 7, rating B
  - K' 3.1, T 279.15 K, pH 7, rating B
D-mannose(aq) = D-fructose(aq)
  Hey-Ferguson A.; Elbein A.D.; J. Bacteriol.; 101 777 (1970). Method: spectrophotometry and chemical analysis. Buffer: Tris + maleate.
  - K' 1.9, T 310.15 K, pH 7.5, rating C
D-mannose(aq) = D-fructose(aq)
  Palleroni N.J.; Doudoroff M.; J. Biol. Chem.; 218 535 (1956). Method: chemical analysis and spectrophotometry. Buffer: Tris (0.1 mol dm-3) + HCl.
  - K' 2.45, T 303.15 K, pH 7.4, rating C
D-lyxose(aq) = D-xylulose(aq)
  Palleroni N.J.; Doudoroff M.; J. Biol. Chem.; 218 535 (1956). Method: chemical analysis and spectrophotometry. Buffer: Tris (0.1 mol dm-3) + HCl.
  - K' 0.39, T 303.15 K, pH 7.4, rating C

Thermodynamics of the reactions of mannose isomerase (EC 5.3.1.7), NIST TECRDB.